2-oxoisovalerate dehydrogenase subunit alpha, mitochondrial (gene BCKDHA, UniProt P11178, BMDBP00637)

Organism: Bos taurus
Type: enzyme
EC: 1.2.4.4
General function: Energy production and conversion
Specific function: The branched-chain alpha-keto dehydrogenase complex catalyzes the overall conversion of alpha-keto acids to acyl-CoA and CO(2). It contains multiple copies of three enzymatic components: branched-chain alpha-keto acid decarboxylase (E1), lipoamide acyltransferase (E2) and lipoamide dehydrogenase (E3).

Reactions:
3-Methyl-1-hydroxybutyl-ThPP + Lipoamide => S-(3-Methylbutanoyl)-dihydrolipoamide-E
3-Methyl-1-hydroxybutyl-ThPP + 2-Methyl-1-hydroxypropyl-ThPP => Thiamine pyrophosphate
2-Methyl-1-hydroxypropyl-ThPP => S-(2-Methylpropionyl)-dihydrolipoamide-E
Lipoamide => S-(2-Methylpropionyl)-dihydrolipoamide-E
Ketoleucine + Thiamine pyrophosphate = 3-Methyl-1-hydroxybutyl-ThPP + Carbon dioxide
Alpha-ketoisovaleric acid + Thiamine pyrophosphate => 2-Methyl-1-hydroxypropyl-ThPP + Carbon dioxide
3-Methyl-2-oxovaleric acid + Thiamine pyrophosphate => 2-Methyl-1-hydroxypropyl-ThPP + Carbon dioxide
2-Ketobutyric acid + Coenzyme A + NAD => Propionyl-CoA + NADH

Pathways:
Propanoate Metabolism (SMP0087248); Threonine and 2-Oxobutanoate Degradation (SMP0087262); Valine, Leucine, and Isoleucine Degradation (SMP0087234)

Associated metabolites:
Alpha-ketoisovaleric acid; Potassium; Thiamine pyrophosphate